Drug: Ivarmacitinib sulfate (USAN)
KEGG drug D12212

## Properties
* Formula: C18H22N8O2S. H2SO4
* Exact mass: 512.1260
* Mol weight: 512.57

## Efficacy
* Anti-inflammatory disease, Autoimmune disease treatment

## Targets
* JAK1

## Pathways of the targets
* JAK-STAT signaling pathway (hsa04630)
* Th1 and Th2 cell differentiation (hsa04658)
* Th17 cell differentiation (hsa04659)

## Interactions
* DDI search

## Class
* Anti-inflammatory
* DG01985  Disease modifying anti-rheumatic drug (DMARD)
* DG02020  JAK inhibitor

## Classification
* Drug groups > Anti-inflammatory > DG01985  Disease modifying anti-rheumatic drug (DMARD) > DG02020  JAK inhibitor > DG03175  Ivarmacitinib
* Target-based classification of drugs > Protein kinases > Non-receptor tyrosine kinases > JAK family > JAK1

## Comment
* Chemical structure group: DG03175

## Cross-references
* CAS: 1639419-51-4
* PubChem: 497620625
